Reaction: Na(+) (MNXM27) [side 1] + sulfate (MNXM58) [side 1] = Na(+) (MNXM27) [side 2] + sulfate (MNXM58) [side 2]
Mass and charge balanced. Transport between compartments.

The same reaction in each source database:
- BiGG: Sodium [cytosol] + Sulfate [cytosol] = Sodium [extracellular] + Sulfate [extracellular]
- BiGG: Sulfate [mitochondrion] + Sodium [mitochondrion] = Sodium [cytosol] + Sulfate [cytosol]
- BiGG: Sodium [cytosol] + Sulfate [cytosol] = Sodium [periplasm] + Sulfate [periplasm]
- ModelSEED: Sulfate [outside] + Na+ [outside] = Sulfate [inside] + Na+ [inside]
- ModelSEED: Sulfate [inside] + Na+ [inside] = Sulfate [outside] + Na+ [outside]

Names: Sulfate:Na+ symporter, extracellular; Sulfate:Na+ symporter, mitochondrial; Sulfate transport via sodium symport; R_SO4NA1t; Sulfate:Na+ symporter; R_SO4NA1tm

Source identifiers: BiGG SO4NA1t, BiGG SO4NA1tm, BiGG SO4t4pp_1, ModelSEED rxn34447, ModelSEED rxn34531
MetaNetX MNXR104464
